Ortholog: adipogenin
KEGG ortholog K21409
Symbol: ADIG

Functional classification:
- KEGG Orthology (KO) > Not Included in Pathway or Brite > Unclassified: signaling and cellular processes > Signaling proteins

Genes in model organisms:
- Homo sapiens (human): ADIG
- Mus musculus (house mouse): Adig
- Rattus norvegicus (rat): Adig

References:
- Kim JY et al. Cloning, expression, and differentiation-dependent regulation of SMAF1 in adipogenesis. Biochem Biophys Res Commun 326:36-44 (2005) PMID:15567149
